DEGs associated with the circadian rhythm pathway during AR formation
Mechanistic insights into adventitious root formation in Cinnamomum kanehirae stem cuttings based on phenotypic, physiological, and transcriptomic analyses. Yuntong Zhang, et al. BMC Plant Biol. 2026;26(NA). PMC13255347, F7

DEGs associated with the circadian rhythm pathway during AR formation. Box color indicates log2 fold changes in three comparison groups: CK0 vs. CK1, CK1 vs. CK2, and CK2 vs. CK3. Orange, green, and white boxes represent significantly upregulated, significantly downregulated, and non-significantly changed genes, respectively

Possible Homo sapiens genes, matched automatically to the figure's text: ELF3, PRR5, PRR7, PRR9, CCA1, COP1
